OptFlux repository model iLB1027: Amino acid metabolism: Valine, Leucine and Isoleucine biosynthesis
Organism: an organism that the file does not name
5 reactions and 5 genes.
The model file names no subsystems; reactions are grouped by the subsystem or pathway that their identifiers have in BiGG, VMH, KEGG or MetaCyc, so a group may be only a fragment of its pathway.

1. 2-Isopropylmalate hydro-lyase (IMPHL_1_h)
   3-Carboxy-3-hydroxy-4-methylpentanoate → 2-Isopropylmaleate + H2O  (chloroplast)
   Genes: G_307020

2. 2-Isopropylmalate hydro-lyase (IMPHL_2_h)
   2-Isopropylmaleate + H2O → 3-Carboxy-2-hydroxy-4-methylpentanoate  (chloroplast)
   Genes: G_307020

3. 3-isopropylmalate dehydrogenase (IMPDH_h)
   3-Carboxy-2-hydroxy-4-methylpentanoate + NAD+ → H+ + 3-Carboxy-4-methyl-2-oxopentanoate + NADH  (chloroplast)
   Genes: G_300123

4. pyruvate:2-oxobutanoate acetaldehydetransferase (decarboxylating) (POXAAT_h)
   2-Oxobutanoate + Pyruvate + H+ → CO2 + (S)-2-Aceto-2-hydroxybutanoate  (chloroplast)
   Genes: G_306379

5. (S)-2-Aceto-2-hydroxybutanoate:NADP+ oxidoreductase (isomerizing) (KARI_1_h)
   (R)-3-Hydroxy-3-methyl-2-oxopentanoate ⇌ (S)-2-Aceto-2-hydroxybutanoate  (chloroplast)
   Genes: G_303217 or G_304175

Genes: G_307020, G_306379, G_303217, G_304175, G_300123